Biosynthesis of 12-, 14- and 16-membered macrolides (pathway)

ModelSEED model template for Gram-negative bacteria, version 7. Each reaction is followed by the functional roles that bring it into a model.

O2 + Abomacetin => H2O + Erythromycin E (rxn03808; gapfilling)
S-Adenosyl-homocysteine + H+ + Abomacetin <=> S-Adenosyl-L-methionine + Erythromycin C (rxn03809; conditional)
Erythromycin C + dTDP-L-megosamine <=> dTDP + Megalomicin A (rxn04367; gapfilling)
dTDP + 3-O-Mycarosylerythronolide B <=> dTDP-beta-L-mycarose + Erythronolide B (rxn03819; conditional)
dTDP-beta-L-mycarose + Demethyllactenocin <=> dTDP + Demethylmacrocin (rxn14324; gapfilling)
S-Adenosyl-L-methionine + Demethylmacrocin <=> S-Adenosyl-homocysteine + H+ + Macrocin (rxn02052; conditional)
S-Adenosyl-L-methionine + Macrocin <=> S-Adenosyl-homocysteine + H+ + Tylosin (rxn02051; conditional)
3-O-Mycarosylerythronolide B + dTDP-alpha-D-desosamine <=> dTDP + Erythromycin D (rxn03820; conditional)
dTDP-D-mycaminose + Tylactone <=> dTDP + 5-O-beta-D-Mycaminosyltylactone (rxn04311; conditional)
dTDP-6-deoxy-D-allose + 5-O-beta-D-Mycaminosyltylonolide <=> dTDP + Demethyllactenocin (rxn04312; conditional)
dTDP-L-mycarose + Demethyllactenocin <=> dTDP + Demethylmacrocin (rxn04313; conditional)
dTDP-L-olivose + Oleandolide <=> dTDP + L-Olivosyl-oleandolide (rxn04316; gapfilling)
S-Adenosyl-L-methionine + L-Olivosyl-oleandolide <=> S-Adenosyl-homocysteine + H+ + L-Oleandrosyl-oleandolide (rxn04317; conditional)
dTDP-D-desosamine + L-Oleandrosyl-oleandolide <=> dTDP + Romicil (rxn04318; gapfilling)
dTDP-L-oleandrose + Avermectin B2a aglycone <=> dTDP + Avermectin B2a monosaccharide (rxn04345; conditional)
dTDP-L-oleandrose + Avermectin B2a monosaccharide <=> dTDP + Avermectin B2a (rxn04346; conditional)
dTDP-L-oleandrose + Avermectin A2a aglycone <=> dTDP + Avermectin A2a monosaccharide (rxn04347; conditional)
dTDP-L-oleandrose + Avermectin A2a monosaccharide <=> dTDP + Avermectin A2a (rxn04348; conditional)
dTDP-L-oleandrose + Avermectin B1a aglycone <=> dTDP + Avermectin B1a monosaccharide (rxn04349; conditional)
dTDP-L-oleandrose + Avermectin B1a monosaccharide <=> dTDP + Avermectin B1a (rxn04350; conditional)
dTDP-L-oleandrose + Avermectin A1a aglycone <=> dTDP + Avermectin A1a monosaccharide (rxn04351; conditional)
dTDP-L-oleandrose + Avermectin A1a monosaccharide <=> dTDP + Avermectin A1a (rxn04352; conditional)
dTDP-L-oleandrose + Avermectin B2b aglycone <=> dTDP + Avermectin B2b monosaccharide (rxn04353; conditional)
dTDP-L-oleandrose + Avermectin B2b monosaccharide <=> dTDP + Avermectin B2b (rxn04354; conditional)
dTDP-L-oleandrose + Avermectin A2b aglycone <=> dTDP + Avermectin A2b monosaccharide (rxn04355; conditional)
dTDP-L-oleandrose + Avermectin A2b monosaccharide <=> dTDP + Avermectin A2b (rxn04356; conditional)
dTDP-L-oleandrose + Avermectin B1b aglycone <=> dTDP + Avermectin B1b monosaccharide (rxn04357; conditional)
dTDP-L-oleandrose + Avermectin B1b monosaccharide <=> dTDP + Avermectin B1b (rxn04358; conditional)
dTDP-L-oleandrose + Avermectin A1b aglycone <=> dTDP + Avermectin A1b monosaccharide (rxn04359; conditional)
dTDP-L-oleandrose + Avermectin A1b monosaccharide <=> dTDP + Avermectin A1b (rxn04360; conditional)
S-Adenosyl-homocysteine + H+ + Erythromycin B <=> S-Adenosyl-L-methionine + Erythromycin D (rxn03821; conditional)
dTDP-D-desosamine + 10-Deoxymethynolide <=> dTDP + YC-17 (rxn04321; conditional)
NADPH + O2 + H+ + YC-17 => H2O + NADP + Neomethymycin (rxn04323; conditional)
dTDP-D-desosamine + Narbonolide <=> dTDP + Narbomycin (rxn04322; conditional)
NADPH + O2 + H+ + Narbomycin => H2O + NADP + Pikromycin (rxn04325; conditional)
NADPH + H+ + 5-Oxoavermectin ''2a'' aglycone <=> NADP + Avermectin B2a aglycone (rxn04333; gapfilling)
S-Adenosyl-L-methionine + Avermectin B2a aglycone <=> S-Adenosyl-homocysteine + H+ + Avermectin A2a aglycone (rxn04337; conditional)
NADPH + H+ + 5-Oxoavermectin ''1a'' aglycone <=> NADP + Avermectin B1a aglycone (rxn04334; gapfilling)
S-Adenosyl-L-methionine + Avermectin B1a aglycone <=> S-Adenosyl-homocysteine + H+ + Avermectin A1a aglycone (rxn04338; conditional)
NADPH + H+ + 5-Oxoavermectin ''2b'' aglycone <=> NADP + Avermectin B2b aglycone (rxn04335; gapfilling)
S-Adenosyl-L-methionine + Avermectin B2b aglycone <=> S-Adenosyl-homocysteine + H+ + Avermectin A2b aglycone (rxn04339; conditional)
NADPH + H+ + 5-Oxoavermectin ''1b'' aglycone <=> NADP + Avermectin B1b aglycone (rxn04336; gapfilling)
S-Adenosyl-L-methionine + Avermectin B1b aglycone <=> S-Adenosyl-homocysteine + H+ + Avermectin A1b aglycone (rxn04340; conditional)
NADPH + O2 + H+ + YC-17 => H2O + NADP + Methymycin (rxn04324; conditional)